Reaction: H2O + Acetylpyruvate <-> Pyruvate + Acetate (SABIO-RK)
KEGG Reaction: R00324
MetaNetX Reaction: MNXR106473
Rhea Reaction: 16098 16100 16099 16097
MetaCyc Reaction: ACETYLPYRUVATE-HYDROLASE-RXN

Homo sapiens: acylpyruvate hydrolase (EC 3.7.1.5).
  Acetylpyruvate + H2O => Pyruvate + Acetate; rate law Michaelis-Menten; recombinant; pH 7.4, 22 °C; Km(Acetylpyruvate) 4.57e-06 M, concentration(unknown compound) 0.007 mg/ml, Vmax 2.25e-06 mol s^-1 g^-1, concentration(Mg2+) 0.001 M, concentration(Acetylpyruvate) 0 to 9e-05 M
Also curated for: Homo sapiens EC 3.7.1.5 acylpyruvate hydrolase (PMID 21878618).